Nitrogen fixation

Functional roles, each with the reactions it catalyses.

Nitrogenase (iron-iron) alpha chain (EC 1.18.6.1)
  16 H2O + 16 ATP + N2 + 8 Reducedferredoxin <=> 16 ADP + 16 Phosphate + 2 NH3 + 6 H+ + 8 Oxidizedferredoxin + H2 (rxn06874)
Nitrogenase (iron-iron) beta chain (EC 1.18.6.1)
  16 H2O + 16 ATP + N2 + 8 Reducedferredoxin <=> 16 ADP + 16 Phosphate + 2 NH3 + 6 H+ + 8 Oxidizedferredoxin + H2 (rxn06874)
Nitrogenase (iron-iron) delta chain (EC 1.18.6.1)
  16 H2O + 16 ATP + N2 + 8 Reducedferredoxin <=> 16 ADP + 16 Phosphate + 2 NH3 + 6 H+ + 8 Oxidizedferredoxin + H2 (rxn06874)
Nitrogenase (molybdenum-iron) alpha chain (EC 1.18.6.1)
  16 H2O + 16 ATP + N2 + 8 Reducedferredoxin <=> 16 ADP + 16 Phosphate + 2 NH3 + 6 H+ + 8 Oxidizedferredoxin + H2 (rxn06874)
Nitrogenase (molybdenum-iron) beta chain (EC 1.18.6.1)
  16 H2O + 16 ATP + N2 + 8 Reducedferredoxin <=> 16 ADP + 16 Phosphate + 2 NH3 + 6 H+ + 8 Oxidizedferredoxin + H2 (rxn06874)
Nitrogenase (vanadium-iron) alpha chain (EC 1.18.6.1)
  16 H2O + 16 ATP + N2 + 8 Reducedferredoxin <=> 16 ADP + 16 Phosphate + 2 NH3 + 6 H+ + 8 Oxidizedferredoxin + H2 (rxn06874)
Nitrogenase (vanadium-iron) beta chain (EC 1.18.6.1)
  16 H2O + 16 ATP + N2 + 8 Reducedferredoxin <=> 16 ADP + 16 Phosphate + 2 NH3 + 6 H+ + 8 Oxidizedferredoxin + H2 (rxn06874)
Nitrogenase (vanadium-iron) delta chain (EC 1.18.6.1)
  16 H2O + 16 ATP + N2 + 8 Reducedferredoxin <=> 16 ADP + 16 Phosphate + 2 NH3 + 6 H+ + 8 Oxidizedferredoxin + H2 (rxn06874)

Class: Nitrogen Metabolism